Organism: Homo sapiens
Source: PhosphoSitePlus regulatory sites

Modified sites with a known effect (7):
- S139 phosphorylation: DATCTSLsKFCSKLR | function: protein degradation; molecular association, regulation | process: carcinogenesis, inhibited; cell growth, inhibited; apoptosis, induced | protein binding: FBXO31 (induced) | PMID 34587475
- S143 phosphorylation: TSLSKFCsKLRHLDL | domain LRR_6 | function: protein degradation; molecular association, regulation | process: carcinogenesis, inhibited; cell growth, inhibited; apoptosis, induced | protein binding: FBXO31 (induced) | PMID 34587475
- S251 phosphorylation: RGCHKLQsLCASGCS | function: protein degradation; molecular association, regulation | process: carcinogenesis, inhibited; cell growth, inhibited; apoptosis, induced | protein binding: FBXO31 (induced) | PMID 34587475
- S255 phosphorylation: KLQSLCAsGCSNITD | function: protein degradation; molecular association, regulation | process: carcinogenesis, inhibited; cell growth, inhibited; apoptosis, induced | protein binding: FBXO31 (induced) | PMID 34587475
- T417 phosphorylation: HAYFAPVtPPPSVGG | function: protein degradation; molecular association, regulation | process: carcinogenesis, inhibited; cell growth, inhibited; apoptosis, induced | protein binding: FBXO31 (induced) | PMID 34587475
- S421 phosphorylation: APVTPPPsVGGSRQR | function: protein degradation; molecular association, regulation | process: carcinogenesis, inhibited; cell growth, inhibited; apoptosis, induced | protein binding: FBXO31 (induced) | PMID 34587475
- S425 phosphorylation: PPPSVGGsRQRFCRC | function: protein degradation; molecular association, regulation | process: carcinogenesis, inhibited; cell growth, inhibited; apoptosis, induced | protein binding: FBXO31 (induced) | PMID 34587475

Protein: FBXL20 (F-box and leucine rich repeat protein 20)
Protein type: UBIQUITIN LIGASE; Ubiquitin ligase
UniProt: Q96IG2
